YMR155W (SGD:S000004764)
Organism: Saccharomyces cerevisiae S288C
Type: Gene Ontology causal activity model

Annotated activities:
- YMR155W has no recorded biological process [GO_REF:0000015]
- YMR155W has no recorded molecular function [GO_REF:0000015]
Other statements:
- YMR155W (located in fungal-type vacuole) [PMID 26928762]